Reaction: H+ + NADPH + O2 + Mephenytoin <-> H2O + NADP+ + 4-Hydroxymephenytoin (SABIO-RK)
MetaNetX Reaction: MNXR132525

Canis familiaris: With NADH or NADPH as one donor, and incorporation of one atom of oxygen (EC 1.14.13). Source: In vitro cytochrome P450-mediated hepatic activities for five substrates in specific pathogen free chickens (PMID 11696084).
  - O2 + H+ + NADPH + Mephenytoin => NADP+ + H2O + 4-Hydroxymephenytoin; tissue liver; rate law Michaelis-Menten; pH 7.4, 37 °C; Vmax/Km(Mephenytoin) 2.367e-07 ± 5.167e-08 l g^-1 s^-1, Km(Mephenytoin) 0.0006338 ± 0.0001342 M, concentration(NADPH) 0.0005 M, concentration(Mephenytoin) 0 to 0.0006 M, Vmax 1.55e-10 ± 5.667e-11 mol s^-1 g^-1
Gallus gallus: With NADH or NADPH as one donor, and incorporation of one atom of oxygen (EC 1.14.13). Source: In vitro cytochrome P450-mediated hepatic activities for five substrates in specific pathogen free chickens (PMID 11696084).
  - H+ + Mephenytoin + NADPH + O2 => NADP+ + 4-Hydroxymephenytoin + H2O; tissue liver; rate law Michaelis-Menten; pH 7.4, 37 °C; Vmax/Km(Mephenytoin) 1.25e-07 ± 1.833e-08 l g^-1 s^-1, Vmax 9.667e-12 ± 1.5e-12 mol s^-1 g^-1, concentration(NADPH) 0.0005 M, concentration(Mephenytoin) 0 to 0.0006 M, Km(Mephenytoin) 7.773e-05 ± 1.171e-05 M